RHEA:63156: N-docosanoyl-taurine + H2O = docosanoate + taurine

Participants:
- N-docosanoyl-taurine [N-docosanoyltaurine(1−)]: CHEBI:146196; formula C24H48NO4S, charge -1; SMILES CCCCCCCCCCCCCCCCCCCCCC(=O)NCCS(=O)(=O)[O-]
- H2O [water]: CHEBI:15377; formula H2O, charge 0; SMILES O
- docosanoate [behenate]: CHEBI:23858; formula C22H43O2, charge -1; SMILES CCCCCCCCCCCCCCCCCCCCCC(=O)[O-]
- taurine [taurine zwitterion]: CHEBI:507393; formula C2H7NO3S, charge 0; SMILES [NH3+]CCS(=O)(=O)[O-]
Reaction SMILES (left to right): CCCCCCCCCCCCCCCCCCCCCC(=O)NCCS(=O)(=O)[O-].[H]O[H]>>CCCCCCCCCCCCCCCCCCCCCC(=O)[O-].[NH3+]CCS(=O)(=O)[O-]
Status: approved, chemically balanced.
Specific form of: an N-fatty acyl-taurine + H2O = taurine + a fatty acid (RHEA:63152)

Enzymes curated in Swiss-Prot (4 proteins, 4 organisms):
- Mus musculus (Mouse): Faah, Fatty-acid amide hydrolase 1 (O08914; physiological direction left-to-right; experimental; PMID:15533037)
- Homo sapiens (Human): FAAH, Fatty-acid amide hydrolase 1 (O00519; physiological direction left-to-right; by similarity)
- Rattus norvegicus (Rat): Faah, Fatty-acid amide hydrolase 1 (P97612; physiological direction left-to-right; by similarity)
- Sus scrofa (Pig): FAAH, Fatty-acid amide hydrolase 1 (Q9TUI8; physiological direction left-to-right; by similarity)

Literature: PMID:15533037
